Pathway figure: Diagram illustrating the androgen-mediated signal transduction via integrins and the resulting biological activities
Paper: Integrins and Actions of Androgen in Breast Cancer. Chung-Che Tsai, et al. Cells. 2023 Sep;12(17). PMC10486718, F3
Candidate Homo sapiens genes, from OCR of the figure and alias matching: TF, MTOR, MUC1

Caption: Diagram illustrating the androgen-mediated signal transduction via integrins and the resulting biological activities. (A) Integrin-induced cell motility and adhesion are mediated by AR. Activation of iAR by DHT or R1881 affects different subtypes of integrin expression to regulate cell adhesion and motility. RANK/RANKL promotes iAR expression through integrin α2β1 and induces integrin α2β1-involved cell adhesion via FAK/Akt signaling pathway. In AR-expressing cells, FAK signaling modulates integrin α5β1-induced cell adhesion and integrin αv-induced cell motility. (B) Integrin-induced cell growth and survival are mediated by AR. Activation of iAR by R1881 induces the expression of integrin α6β1, which in turn regulates cell survival through HIF-1α-promoted BNIP3 expression. Furthermore, iAR activity is up-regulated by integrin αvβ6, leading to increased survivin expression and enhanced cell growth. The activation of IGF-IR suppresses the degradation of integrin α5β1 through endocytosis, allowing this remaining integrin α5β1 to induce cell growth. The brown arrows indicate RANK/integrin α2β1/ transcription factor (TF)/iAR and RANK/integrin α2β1/FAK/Akt pathways; The dark blue arrows indicate integrin α5β1/FAK/Akt pathway; The purple arrows indicate integrin αv/FAK/mTOR pathway; The light blue arrows indicate IGF-1R/ integrin α5β1 pathway; The red arrows indicate R1881/iAR/integrin α6β1 pathway; The green arrows indicate integrin αvβ6/JNK/iAR (activity)/survivin pathway; The orange arrows indicate integrin α6β1/HIF-1α/BNIP3 pathway
